Organism: Mus musculus

Ligands in cell-cell communication lists:
- Ntn1 (Netrin-1): listed by Baccin 2020, Cain 2020, CellChatDB v2, CellTalkDB, ConnectomeDB2025, LIANA mouse consensus, OmniPath ligrecextra, Skelly 2018; Netrin signalling; cell-cell contact; inferred from the human pair; stimulation; secreted ligand; curators' verdict: correct; PMID 22685302, 19386270, 9126742, 23599441, 26840727
- Gnai2 (Guanine nucleotide-binding protein G(i) subunit alpha-2): listed by Cain 2020, LIANA mouse consensus, OmniPath ligrecextra, Skelly 2018; PMID 32196115
- Ntn4 (Netrin-4): listed by CellChatDB v2, ConnectomeDB2025, OmniPath ligrecextra; Netrin signalling; cell-cell contact; PMID 31914695, 18719102
- Flrt1 (Leucine-rich repeat transmembrane protein FLRT1): listed by CellChatDB v2, ConnectomeDB2025; UNC5 signalling; cell-cell contact; PMID 27091502, 21673655, 26633812
- Flrt2 (Leucine-rich repeat transmembrane protein FLRT2): listed by CellChatDB v2, ConnectomeDB2025; UNC5 signalling; cell-cell contact; PMID 27091502, 21673655, 26633812, 28576770
- Flrt3 (Leucine-rich repeat transmembrane protein FLRT3): listed by CellChatDB v2, ConnectomeDB2025; UNC5 signalling; cell-cell contact; PMID 27091502, 21673655, 26633812
- Dsc2 (Desmocollin-2): listed by NicheNet v1; predicted
- Dsg2 (Desmoglein-2): listed by NicheNet v1; predicted
- Jag2 (Protein jagged-2): listed by NicheNet v1; predicted
- Ntn3 (Netrin-3): listed by ConnectomeDB2025; inferred from the human pair; PMID 10366627
- Pcdh7: listed by NicheNet v1; predicted

Receptor: Unc5b
Protein name: Netrin receptor UNC5B